UGT2B7: innate immunity interactions
Curated in InnateDB. Organism: Homo sapiens.

NME2 physically associates with UGT2B7 promoter (physical association; UGT2B7 DNA). chromatin immunoprecipitation assay, epithelial cell of lung, lung adenocarcinoma cell line, PMID 25249619